MNXR143363: ApoACP sink

Reaction: Apoprotein [acyl carrier protein] [side 1] = Apoprotein [acyl carrier protein] [side 2]
Mass and charge balanced. Transport between compartments.

The same reaction in each source database:
- BiGG SK_apoACP_c (ApoACP sink): Apoprotein [acyl carrier protein] [model boundary] = Apoprotein [acyl carrier protein] [cytosol]
